ModelSEED biochemistry: compounds

L-homolysine (cpd34599): formula C7H17N2O2, charge 1, mass 161.223; SMILES [NH3+]CCCCC[C@H]([NH3+])C(=O)[O-]; InChIKey NMDDZEVVQDPECF-LURJTMIESA-O; MetaCyc CPD-20028
beta-D-altropyranose (cpd34600): formula C6H12O6, charge 0, mass 180.157; SMILES OC[C@H]1O[C@@H](O)[C@@H](O)[C@H](O)[C@@H]1O; InChIKey WQZGKKKJIJFFOK-DGPNFKTASA-N; synonyms beta-D-altrose; MetaCyc CPD-15761
(3E,7E)-dolathalia-3,7,11-triene (cpd34601): formula C20H32, charge 0, mass 272.473; SMILES C/C1=C\CC2(C)CCC(C)(C)C=C2CC/C(C)=C/CC1; InChIKey KDEVGDLVYKBTQM-WPNGSOMFSA-N; synonyms (7E,11E)-3,3,7,11,13a-pentamethy1-2,3,5,6,9,10,13,13a-octahydro-1H-benzo[11]annulene; MetaCyc CPD-20110; ChEBI 138039; reaction: Geranylgeranyl diphosphate => PPi + (3E,7E)-dolathalia-3,7,11-triene (rxn47937)
5-methylcaproate (cpd34603): formula C7H13O2, charge -1, mass 129.178; SMILES CC(C)CCCC(=O)[O-]; InChIKey MHPUGCYGQWGLJL-UHFFFAOYSA-M; synonyms 5-methylcaproic acid; 5-methylhexanoate; 5-methylhexanoic acid; isoenanthic acid; MetaCyc CPD-20282
(3R,4R)-4-(hydroxymethyl)-3-[(1R)-1-hydroxyoctyl]oxolan-2-one (cpd34604): formula C13H24O4, charge 0, mass 244.33; SMILES CCCCCCC[C@@H](O)[C@@H]1C(=O)OC[C@H]1CO; InChIKey MIVWVMMAZAALNA-IJLUTSLNSA-N; synonyms SCB2; MetaCyc CPD-19945; reaction: NADP + (3R,4R)-4-(hydroxymethyl)-3-[(1R)-1-hydroxyoctyl]oxolan-2-one <=> NADPH + H+ + (4R)-4-(hydroxymethyl)-3-octanoyloxolan-2-one (rxn41708)
(20R)-ginsenoside Rg3 (cpd34605): formula C42H72O13, charge 0, mass 785.023; SMILES CC(C)=CCCC(C)(O)[C@H]1CC[C@]2(C)[C@@H]1[C@H](O)C[C@@H]1[C@@]3(C)CC[C@H](O[C@@H]4O[C@H](CO)[C@@H](O)[C@H](O)[C@H]4O[C@@H]4O[C@H](CO)[C@@H](O)[C@H](O)[C@H]4O)C(C)(C)[C@@H]3CC[C@]12C; InChIKey RWXIFXNRCLMQCD-CZIWJLDFSA-N; synonyms 20(R)-propanaxidiol; MetaCyc CPD-15455
1,3,5-triazine-2,4,6(1H,3H,5H)-trione (cpd34608): formula C3H3N3O3, charge 0, mass 129.075; SMILES O=c1[nH]c(=O)[nH]c(=O)[nH]1; InChIKey ZFSLODLOARCGLH-UHFFFAOYSA-N; synonyms isocyanurate; MetaCyc CPD-19468; reaction: 1,3,5-triazine-2,4,6(1H,3H,5H)-trione <=> Cyanuric acid (rxn41299)
6-(3,7-dimethylocta-1,6-dien-3-yl)-5,7-dihydroxy-2-methoxy-3-methylnaphthalene-1,4-dione (cpd34614): formula C22H26O5, charge 0, mass 370.444; SMILES C=CC(C)(CCC=C(C)C)c1c(O)cc2c(c1O)C(=O)C(C)=C(OC)C2=O; InChIKey VOXTWWMONIHUIK-UHFFFAOYSA-N; synonyms 3-(3,7-dimethylocta-1,6-dien-3-yl)-4-hydroxy-7-methoxy-6-methyl-5,8-dioxo-5,8-dihydronaphthalen-2-olate; 6-(3,7-dimethylocta-1,6-dien-3-yl)-5-hydroxy-7-oxido-2-methoxy-3-methylnaphthalene-1,4-dione; 6-linalyl-2-O,3-dimethylflaviolin; MetaCyc CPD-16659; ChEBI 78588; reaction: Geranyldiphosphate + 2-O,3-dimethylflaviolin => PPi + 6-(3,7-dimethylocta-1,6-dien-3-yl)-5,7-dihydroxy-2-methoxy-3-methylnaphthalene-1,4-dione (rxn46369)
5-(2-methoxy-2-oxoethyl)2-thiouridin (cpd34615): formula C12H16N2O7S, charge 0, mass 332.328; SMILES COC(=O)Cc1cn([C@@H]2O[C@H](CO)[C@@H](O)[C@H]2O)c(=S)[nH]c1=O; InChIKey HLZXTFWTDIBXDF-PNHWDRBUSA-N; synonyms 5-methoxycarbonylmethyl-2-thiouridine; mcm5s2U; MetaCyc CPD-19978
biurate (cpd34618): formula C5H4N4O3, charge 0, mass 167.104; SMILES O=c1[nH]c(=O)c2[nH]c(=O)[nH]c2[nH]1; InChIKey LEHOTFFKMJEONL-UHFFFAOYSA-N; synonyms hydrogen urate ion; MetaCyc CPD-15041
apigeninidin 5-O-glucoside (cpd34619): formula C21H20O9, charge 0, mass 416.384; SMILES [O-]c1cc(O[C@@H]2O[C@H](CO)[C@@H](O)[C@H](O)[C@H]2O)c2ccc(-c3ccc(O)cc3)[o+]c2c1; InChIKey SRKBASTXQAAMHZ-YMQHIKHWSA-N; synonyms apigeninidin 5-O-beta-D-glucoside; MetaCyc CPD-15272; reaction: UDP-glucose + Apigeninidin => UDP + H+ + apigeninidin 5-O-glucoside (rxn46819)
(1beta,3beta,14alpha)-1,3-dihydroxy-14-methyl-13-vinylpodocarp-12-en-11-one (cpd34625): formula C20H30O3, charge 0, mass 318.455; SMILES C=CC1=CC(=O)[C@@H]2C(CC[C@@H]3C(C)(C)[C@H](O)C[C@H](O)[C@@]23C)[C@@H]1C; InChIKey YQESGDRIAQDEQE-BKNTVVPKSA-N; MetaCyc CPD-16672
4,5,6-trihydroxy-3-oxo-1,4,6-cycloheptatriene-1-carboxylate (cpd34626): formula C9H2O7, charge -2, mass 224.126; SMILES O=C1OC(=O)c2c1cc(=O)c(O)c([O-])c2[O-]; InChIKey JAJRKOVXTSKCLS-UHFFFAOYSA-L; synonyms 4,6,7-trihydroxy-1H-cyclohepta[c]furan-1,3,5-trione; puberulonate; puberulonic acid; MetaCyc CPD-18155; reaction: H2O + 4,5,6-trihydroxy-3-oxo-1,4,6-cycloheptatriene-1-carboxylate => CO2 + puberulate (rxn40780)
GR24 (cpd34627): formula C17H14O5, charge 0, mass 298.295; SMILES CC1=C[C@H](O/C=C2/C(=O)O[C@H]3c4ccccc4C[C@@H]23)OC1=O; InChIKey XHSDUVBUZOUAOQ-VEEPAONSSA-N; MetaCyc CPD-20509
3-methoxy-5-methyl-1-naphthoate (cpd34628): formula C13H11O3, charge -1, mass 215.228; SMILES COc1cc(C(=O)[O-])c2cccc(C)c2c1; InChIKey LBYWDHUJYQYMJV-UHFFFAOYSA-M; synonyms 3-methoxy-5-methyl-1-naphthoic acid; MetaCyc CPD-16516; ChEBI 78620; reaction: S-Adenosyl-L-methionine + 3-Hydroxy-5-methyl-1-naphthoate <=> S-Adenosyl-homocysteine + H+ + 3-methoxy-5-methyl-1-naphthoate (rxn44794)
3,6-dideoxy-L-xylo-hexose (cpd34629): formula C6H12O4, charge 0, mass 148.158; SMILES C[C@H](O)[C@@H](O)C[C@H](O)C=O; InChIKey GNTQICZXQYZQNE-ZLUOBGJFSA-N; synonyms 3,6-dideoxy-L-galactose; aldehydo-3,6-deoxy-L-galactose; aldehydo-L-colitose; colitose; MetaCyc CPD-15614, L-Colitose; reaction: Colitose <=> 3,6-dideoxy-L-xylo-hexose (rxn42980)
6-deoxy-D-fructose (cpd34631): formula C6H12O5, charge 0, mass 164.158; SMILES C[C@@H](O)[C@@H](O)[C@H](O)C(=O)CO; InChIKey QZNPNKJXABGCRC-UYFOZJQFSA-N; synonyms D-rhamnulose; MetaCyc CPD-15219
C105 dolichol diphosphate (cpd34634): formula C105H171O7P2, charge -3, mass 1607.449; SMILES CC(C)=CCC/C(C)=C/CC/C(C)=C/CC/C(C)=C\CC/C(C)=C\CC/C(C)=C\CC/C(C)=C\CC/C(C)=C\CC/C(C)=C\CC/C(C)=C\CC/C(C)=C\CC/C(C)=C\CC/C(C)=C\CC/C(C)=C\CC/C(C)=C\CC/C(C)=C\CC/C(C)=C\CC/C(C)=C\CC/C(C)=C\CC/C(C)=C\CCC(C)CCOP(=O)([O-])OP(=O)([O-])[O-]; InChIKey XRKQYVDIQOIKRS-INRZVYOCSA-K; synonyms dolichol-21 diphosphate; MetaCyc CPD-17846
(-)-afzelechin (cpd34635): formula C15H14O5, charge 0, mass 274.273; SMILES Oc1ccc([C@@H]2Oc3cc(O)cc(O)c3C[C@H]2O)cc1; InChIKey RSYUFYQTACJFML-HIFRSBDPSA-N; synonyms (2S,3R)-afzelechin; MetaCyc CPD-19096; reaction: 2 NADP + (-)-afzelechin <=> 2 NADPH + 2 H+ + Pelargonidin (rxn47019)
cyclo(Ala-Leu) (cpd34636): formula C9H16N2O2, charge 0, mass 184.238; SMILES CC(C)C[C@@H]1NC(=O)[C@H](C)NC1=O; InChIKey DBJPZCJQDRPOME-BQBZGAKWSA-N; synonyms cyclo(L-alanyl-L-leucyl); cyclo(L-leucyl-L-alanyl); cyclo(Leu-Ala); MetaCyc CPD-20367
brassicicene A (cpd34637): formula C21H32O4, charge 0, mass 348.481; SMILES COCC1(O)CC[C@@H]2/C1=C\[C@@]1(C)CC(=O)C(C(C)C)=C1CC(O)[C@@H]2C; InChIKey UFGRMUDXNJXKQF-JYIKFADWSA-N; MetaCyc CPD-16831
10-oxo-beta-bilirubin (cpd34638): formula C33H32N4O7, charge -2, mass 596.638; SMILES C=CC1=C(C)/C(=C\c2[nH]c(C(=O)c3[nH]c(/C=C4/NC(=O)C(C)=C4CCC(=O)[O-])c(CCC(=O)[O-])c3C)c(C)c2C=C)NC1=O; InChIKey ULCYRFMKALIVKM-OHQCDDMMSA-L; synonyms 3,7-bis(2-carboxyethyl)-2,8,13,18-tetramethyl-12,17-divinylbiladiene-ac-1,10,19(21H,24H)-trione; beta-staphylobilin; MetaCyc CPD-15535; reaction: 4 O2 + Heme + 2 H+ + 5 Donor-H2 <=> 4 H2O + Formaldehyde + Fe+2 + 5 Acceptor + 10-oxo-beta-bilirubin (rxn45308)
7,8-H2pterin-6-ylmethyl-l-(4-aminophenyl)-1-deoxy-5-[1-alpha -D- ribofuranosyl 5-phosphate]-D-ribitol (cpd34640): formula C23H31N6O12P, charge -2, mass 614.505; SMILES Nc1nc2c(c(=O)[nH]1)N=C(CNc1ccc(C[C@H](O)[C@H](O)[C@H](O)CO[C@H]3O[C@H](COP(=O)([O-])[O-])[C@@H](O)[C@H]3O)cc1)CN2; InChIKey OFCCAICXJLPDDB-YIRCSUOXSA-L; MetaCyc CPD-16958
(2R)-2-methylmyristoyl-CoA (cpd34642): formula C36H60N7O17P3S, charge -4, mass 987.888; SMILES CCCCCCCCCCCC[C@@H](C)C(=O)SCCNC(=O)CCNC(=O)[C@H](O)C(C)(C)COP(=O)([O-])OP(=O)([O-])OC[C@H]1O[C@@H](n2cnc3c(N)ncnc32)[C@H](O)[C@@H]1OP(=O)([O-])[O-]; InChIKey KJEFZXSIQKASDI-MOTPQXBDSA-J; synonyms (2R)-2-methylmyristoyl-CoA(4-); (2R)-2-methyltetradecanoyl-CoA; (2R)-2-methyltetradecanoyl-coenzyme A(4-); MetaCyc CPD-19076; ChEBI 86520; reaction: (2S)-2-methylmyristoyl-CoA <=> (2R)-2-methylmyristoyl-CoA (rxn52336)
L-prolyl-L-isoleucine (cpd34643): formula C11H20N2O3, charge 0, mass 228.291; SMILES CC[C@H](C)[C@H](NC(=O)[C@@H]1CCC[NH2+]1)C(=O)[O-]; InChIKey OCYROESYHWUPBP-CIUDSAMLSA-N; synonyms Pro-Ile; MetaCyc CPD-20356
3beta-hydroxycholest-5-en-26-oate (cpd34645): formula C27H41O3, charge -1, mass 413.619; SMILES C/C(CCC[C@H](C)C(=O)[O-])=C1/CC[C@H]2[C@@H]3CC=C4C[C@@H](O)CC[C@]4(C)[C@H]3CC[C@]12C; InChIKey MFOHAUARPKDVAD-NENDXMECSA-M; MetaCyc CPD-16464
2-(morpholin-4-yl)ethan-1-ol (cpd34646): formula C6H14NO2, charge 1, mass 131.174; SMILES OCC[NH+]1CCOCC1; InChIKey KKFDCBRMNNSAAW-UHFFFAOYSA-O; synonyms 2-(morpholin-4-yl)ethanol; 2-morpholinoethanol; 4-morpholineethanol; beta-morpholinoethanol; MetaCyc CPD-14605; reaction: H2O + RS 61443 => Mycophenolate + 2-(morpholin-4-yl)ethan-1-ol (rxn43730)
liposidomycin B1 (cpd34648): formula C43H66N5O21S, charge -3, mass 1022.083; SMILES CC(C)CCCCCCCCCC(CC(=O)O[C@H]1CN(C)C(C(OC2OC(C[NH3+])[C@@H](O)[C@H]2O)C2OC([c-]3ncc(=O)[nH]c3=O)[C@H](OS(=O)(=O)[O-])[C@@H]2O)C(=O)N(C)[C@@H]1C(=O)[O-])OC(=O)CC(C)CC(=O)[O-]; InChIKey HFJDNSJIOVRCBP-HAJOSUABSA-L; MetaCyc CPD-15249
arabidopate (cpd34649): formula C9H4O6, charge -2, mass 208.127; SMILES O=C([O-])/C=C/c1cc(C(=O)[O-])oc(=O)c1; InChIKey QIUPXFMYYHJWSC-OWOJBTEDSA-L; synonyms arabidopic acid; MetaCyc CPD-18130; reaction: H2O + NAD-P-OR-NOP + arabidopaldehyde <=> 2 H+ + NADH-P-OR-NOP + arabidopate (rxn47668)
decaprenoxanthin di-(beta-D)-glucoside (cpd34650): formula C62H92O12, charge 0, mass 1029.402; SMILES CC1=CCC(C/C=C(\C)CO[C@@H]2O[C@H](CO)[C@@H](O)[C@H](O)[C@H]2O)C(C)(C)C1/C=C/C(C)=C/C=C/C(C)=C/C=C/C=C(C)/C=C/C=C(C)/C=C/C1C(C)=CCC(C/C=C(\C)CO[C@@H]2O[C@H](CO)[C@@H](O)[C@H](O)[C@H]2O)C1(C)C; InChIKey GLCSZLLMWUYFMF-QAMRGFJISA-N; synonyms decaprenoxanthin diglucoside; MetaCyc CPD-19267; reaction: UDP-glucose + decaprenoxanthin beta-D-glucoside <=> UDP + H+ + decaprenoxanthin di-(beta-D)-glucoside (rxn47871)
a DNA containing Rp methyl phosphotriester (cpd34652): formula CH3O4PR2, charge 0; SMILES *OP(=O)(O*)OC; MetaCyc CPD-19182
II-MK-8(H2) (cpd34660): formula C51H74O2, charge 0, mass 719.144; SMILES CC(C)=CCC/C(C)=C/CC/C(C)=C/CC/C(C)=C/CC/C(C)=C/CC/C(C)=C/CCC(C)CCC/C(C)=C/CC1=C(C)C(=O)c2ccccc2C1=O; InChIKey ROENOAFLUDRPDJ-PPGBVOQZSA-N; synonyms II-dihydromenaquinone-8; beta-dihydromenaquinone-8; MetaCyc CPD-19091
selenium dioxide (cpd34663): formula O2Se, charge 0, mass 110.959; SMILES O=[Se]=O; InChIKey JPJALAQPGMAKDF-UHFFFAOYSA-N; MetaCyc CPD-14959
a dimer of adjacent thymidines in DNA (cpd34664): formula C20H24N4O18P3R2, charge -3; SMILES *OP(=O)([O-])OC[C@H]1O[C@@H]2C[C@@H]1OP(=O)([O-])OC[C@H]1O[C@H](C[C@@H]1OP(=O)([O-])O*)N1C(=O)NC(=O)[C@]3(C)[C@H]1[C@@H]1N2C(=O)NC(=O)[C@@]13C; MetaCyc CPD-20742; reaction: hn + a dimer of adjacent thymidines in DNA <=> thymidylyl-(3'-5')-thymidylate (in DNA) (rxn42424)
12-ethyl-8-propylbacteriochlorophyll c (cpd34665): formula C51H64MgN4O4, charge 0, mass 820.388; SMILES CCCC1=C(C)C2=Cc3c([C@@H](C)O)c(C)c4[n]3[Mg]35<-[N]2=C1C=c1c(CC)c2c([n]13)=C(CC2=O)C1=[N]->5C(=C4C)[C@@H](C)[C@@H]1CCC(=O)OC/C=C(\C)CC/C=C(\C)CCC=C(C)C; MetaCyc CPD-18864; reaction: H+ + Farnesyldiphosphate + 12-ethyl-8-propylbacteriochlorophyllide c <=> PPi + 12-ethyl-8-propylbacteriochlorophyll c (rxn46300)
(4S,6E,8E,10Z,13Z,15E,17S,19Z)-4,5,17-trihydroxydocosa-6,8,10,13,15,19-hexaenoate (cpd34667): formula C22H31O5, charge -1, mass 375.484; SMILES CC/C=C\C[C@H](O)/C=C/C=C\C/C=C\C=C\C=C\[C@@H](O)[C@@H](O)CCC(=O)[O-]; InChIKey YKPLJNOOLKUEBS-RIYRYSNMSA-M; synonyms (4S,5R,6E,8E,10Z,13Z,15E,17S,19Z)-4,5,17-trihydroxydocosa-6,8,10,13,15,19-hexaenoate; 4S,5-17S-resolvin; 4S,5R-17S-resolvin; RvD4; resolvin D4; MetaCyc CPD66-82; reaction: H2O + 4(5)-epoxy-17S-hydroxy-docosahexaenoate <=> (4S,6E,8E,10Z,13Z,15E,17S,19Z)-4,5,17-trihydroxydocosa-6,8,10,13,15,19-hexaenoate (rxn44475)
C85 dolichol (cpd34669): formula C85H140O, charge 0, mass 1178.04; SMILES CC(C)=CCC/C(C)=C/CC/C(C)=C/CC/C(C)=C\CC/C(C)=C\CC/C(C)=C\CC/C(C)=C\CC/C(C)=C\CC/C(C)=C\CC/C(C)=C\CC/C(C)=C\CC/C(C)=C\CC/C(C)=C\CC/C(C)=C\CC/C(C)=C\CC/C(C)=C\CCC(C)CCO; InChIKey JHHNQEWLIKGELH-UJTSAFTQSA-N; synonyms dolichol-17; MetaCyc CPD-17839